A lipid-related gene of Arabidopsis thaliana (LIPID MAPS Proteome Database).

Function: Positive brassinosteroid-signaling protein.
Induction: Repressed by heat treatment. {ECO:0000269 PubMed:12679534}.
Similarity: Contains 1 bHLH (basic helix-loop-helix) domain. {ECO:0000255 PROSITE-ProRule:PRU00981}.
Subcellular Location: Nucleus {ECO:0000305}.
Subunit: Homodimer (Probable). Interacts with the N-terminus of BZR2/BES1. {ECO:0000269 PubMed:15680330, ECO:0000305}.
Tissue Specificity: Expressed constitutively in roots, leaves, stems, and flowers. {ECO:0000269 PubMed:12679534}.
GO function: DNA binding (IEA); sequence-specific DNA binding transcription factor activity (ISS)
GO process: transcription, DNA-templated (IMP)
GO component: nucleus (IEA)

Together, these records describe BIM2, transcription factor BIM2 (Arabidopsis thaliana).